Pathway: AMP biosynthesis via salvage pathway
Organism: Streptomyces galbus

Class: Purine metabolism

Sub-pathway: AMP from adenine
Step 1 of 1: Adenine phosphoribosyltransferase, gene apt, UniProt Q8KLQ0, EC 2.4.2.7
  AMP + diphosphate = 5-phospho-alpha-D-ribose 1-diphosphate + adenine [RHEA:16609]
  Location: Cytoplasm
  Evidence for the pathway: by sequence model
